Pathway figure: Indirect transcriptional control by AMPK through metabolites of intermediary metabolism
Paper: Insight on Transcriptional Regulation of the Energy Sensing AMPK and Biosynthetic mTOR Pathway Genes. Abitha Sukumaran, et al. Front Cell Dev Biol. 2020;8:671. PMC7438746, F3
Candidate Homo sapiens genes, from OCR of the figure and alias matching: SIRT6, TET1, TET3, TET2, OGT, OGA
Candidate Mus musculus genes, from OCR of the figure and alias matching: Sirt6, Tet1, Tet3, Tet2, Ogt, Oga

Caption: Indirect transcriptional control by AMPK through metabolites of intermediary metabolism. (a) Intermediary metabolism of glucose, fatty acids and ketogenic amino acids leads to the formation of acetyl-CoA. By regulating glycolysis and fatty acid oxidation AMPK may determine cellular acetyl-CoA levels. Histone acetyltransferases (HATs) use acetyl-CoA to transfer acetyl group to nucleosomal histones. (b) α ketoglutarate dehydrogenase subunit E2 (α-KGDH) complex binds to lysine acetyltransferase 2A (KAT2A). α-KGDH synthesizes succinyl CoA locally and KAT2A succinylates histone H3 on lysine 79 (H3K79). AMPK regulates TCA cycle thereby may influence this process. (c) NAD generated in the mitochondrial electron transport chain acts as a cofactor for SIRT1 and SIRT6 which deacetylates histone H3K9/14 and H3K9/56, respectively. (d) α-ketoglutarate (α-KG), generated through TCA cycle acts as a cofactor for lysine demethylases (KDM) and ten-eleven translocation (TET) enzymes. TETs oxidize 5-methyl-2′-deoxycytidine in genomic DNA to 5-hydroxymethylcytosine (5hmC), 5-carboxylcytosine (5caC), and 5-formylcytosine (5fC) that is involved in epigenetic regulation. FAD generated in the mitochondrial electron transport chain acts as a cofactor for KDMs. (e) AMPK potentially regulates the hexosamine pathway by providing precursors. UDP-GlcNAc is derived from glycolysis and glutamine, the latter being generated by transamination of α ketoglutarate. O-GlcNAcyltransferase (OGT) transfers GlcNAc residues to various nuclear proteins including TETs and histone 2B (H2B), OCT4 and SOX2 to control transcription.
